MNXR169879: reaction in the MetaNetX namespace

Reaction: reduced [NADPH--hemoprotein reductase] (MNXM1090405) + (5Z,8Z,11Z,14Z)-eicosatetraenoate (MNXM1107770) + O2 (MNXM735438) = oxidized [NADPH--hemoprotein reductase] (MNXM1090406) + 13(S)-hydroxy-(5Z,8Z,11Z,14Z)-eicosatetraenoate (MNXM468364) + H2O (WATER)
Not balanced or not checked.
Compounds:
- reduced [NADPH--hemoprotein reductase] (MNXM1090405; rheaG:11964)
- (5Z,8Z,11Z,14Z)-eicosatetraenoate (MNXM1107770; chebi:32395), C20H31O2, charge -1, SMILES CCCCC/C=C\C/C=C\C/C=C\C/C=C\CCCC(=O)[O-]
- O2 (MNXM735438; chebi:15379), O2, charge 0, SMILES O=O
- oxidized [NADPH--hemoprotein reductase] (MNXM1090406; rheaG:11965)
- 13(S)-hydroxy-(5Z,8Z,11Z,14Z)-eicosatetraenoate (MNXM468364; chebi:136654), C20H31O3, charge -1, SMILES CCCCC/C=C\[C@H](O)/C=C\C/C=C\C/C=C\CCCC(=O)[O-]
- H2O (WATER; mnx:WATER), H2O, charge 0, SMILES [H]O[H]

The same reaction in each source database:
- Rhea 52508: (5Z,8Z,11Z,14Z)-eicosatetraenoate + reduced [NADPH--hemoprotein reductase] + O2 = 13(S)-hydroxy-(5Z,8Z,11Z,14Z)-eicosatetraenoate + oxidized [NADPH--hemoprotein reductase] + H2O + H(+)
